IPO13 (importin 13)
Signalling relations curated in SPIKE. Organism: Homo sapiens.

Interacts with: PAX6 (IP) [PMID 16189514]; ALX1 (IP) [PMID 16189514]; TRAF4 (Y2H) [PMID 16189514]